Pathway figure: Diagrams of the Hippo signaling pathway in (A) Drosophila melanogaster and (B) mammals highlight the core kinase cascade and upstream regulatory signals
Paper: YAPing Hippo Forecasts a New Target for Lung Cancer Prevention and Treatment. Duojia Pan. J Clin Oncol. ;33(20):2311-2313. PMC4811021, F1
Text mining of the figure suggests these Homo sapiens genes: SAV1, MST1, LATS1

Caption: The diagrams of the Hippo signaling pathway in (A) Drosophila melanogaster and (B) mammals highlight the core kinase cascade and upstream regulatory signals. For simplicity, most of the regulatory proteins upstream of the kinase cascade are not included in the diagram, except for Merlin (Mer), a membrane- and cytoskeleton-interacting protein that plays a conserved role in regulating Hippo signaling in both Drosophila and mammals. The illustration includes verteporfin (VP), a small-molecule inhibitor of Yki and YAP that disrupts the Yki-Sd (Drosophila) or YAP-TEAD (mammals) complex. In Drosophila, the core kinase cascade involves a kinase complex between Hippo (Hpo) and its partner Salvador (Sav), which phosphorylates and activates another kinase complex containing Warts (Wts) and its partner Mob as tumor suppressor (Mats). The activated Wts-Mats complex, in turn, phosphorylates and inactivates Yki. Only unphosphorylated Yki can enter the nucleus, where it partners with Scalloped (Sd) to activate the transcription of progrowth target genes. Loss of Hpo, Sav, Wts, or Mats results in constitutive nuclear localization of Yki, elevated expression of progrowth target genes, and tissue overgrowth. In mammals, the core kinase cascade comprises Mst1/2 (Hpo homologs), Sav1 (Sav homolog), Lats1/2 (Wts homolog), and Mob1 A/B (Mats homolog), which converge on the phosphorylation of YAP/TAZ (Yki homolog). Only unphosphorylated YAP/TAZ can enter the nucleus and partner with TEAD1/2/3/4 (Sd homolog) to activate the transcription of progrowth genes. Small-molecule inhibitors of YAP such as VP may be useful for the treatment of the subpopulation of patients with lung cancer who carry the R331W allele. GPCR, G protein-coupled receptor; P, phosphorylation.
